Cetylpyridinium (DCF)
KEGG drug D07666

Properties:
  Formula: C21H38N
  Exact mass: 304.3004
  Mol weight: 304.53

Efficacy:
  Antiseptic, Disinfectant

Classification:
  Anatomical Therapeutic Chemical (ATC) classification > B BLOOD AND BLOOD FORMING ORGANS > B05 BLOOD SUBSTITUTES AND PERFUSION SOLUTIONS > B05C IRRIGATING SOLUTIONS > B05CA Antiinfectives > B05CA01 Cetylpyridinium
  Anatomical Therapeutic Chemical (ATC) classification > D DERMATOLOGICALS > D08 ANTISEPTICS AND DISINFECTANTS > D08A ANTISEPTICS AND DISINFECTANTS > D08AJ Quaternary ammonium compounds > D08AJ03 Cetylpyridinium
  Anatomical Therapeutic Chemical (ATC) classification > D DERMATOLOGICALS > D09 MEDICATED DRESSINGS > D09A MEDICATED DRESSINGS > D09AA Medicated dressings with antiinfectives > D09AA07 Cetylpyridinium
  Anatomical Therapeutic Chemical (ATC) classification > R RESPIRATORY SYSTEM > R02 THROAT PREPARATIONS > R02A THROAT PREPARATIONS > R02AA Antiseptics > R02AA06 Cetylpyridinium
  Risk category of Japanese OTC drugs > Third-class OTC drugs > Inorganic and organic chemicals > Cetylpyridinium
  Antimicrobials > Antibacterials > Bactericidal action > Quaternary ammonium compound

Comment:
  Quaternary ammonium compound
  ATC code: B05CA01 D08AJ03 D09AA07 R02AA06
  Chemical structure group: DG00184
  Product (DG00184): D01062<JP>

Cross-references:
  CAS: 7773-52-6
  PubChem: 96024457
  LigandBox: D07666
  J-GLOBAL: J66.625D
